Organism: Escherichia coli K-12 MG1655
Source: RegulonDB 14.5
Location: 2950635-2958884, reverse strand
Promoter sequences: the transcription start is the capital letter

Genes in order:
1. ptrA (b2821): protease 3
2. recB (b2820): exodeoxyribonuclease V subunit RecB
3. recD (b2819): exodeoxyribonuclease V subunit RecD

Transcription units:
- ptrA, recB, recD, from promoter ptrAp (sigma70), start -127 from ptrA, sequence aatcagtcatgagtgctgtataaaaattgcgcaatctatccgcttactttatgatgcgcaCcagtcacggactgatggtta; repressed by LexA. Weak evidence, PMID 31992590.
- ptrA, from promoter ptrAp (sigma70), start -127 from ptrA, sequence aatcagtcatgagtgctgtataaaaattgcgcaatctatccgcttactttatgatgcgcaCcagtcacggactgatggtta; repressed by LexA. Unrated evidence, PMID 3308636, 31992590.

Operon: ptrA-recBD
